Organism: Pseudarthrobacter chlorophenolicus (strain ATCC 700700 / DSM 12829 / CIP 107037 / JCM 12360 / KCTC 9906 / NCIMB 13794 / A6) (Arthrobacter chlorophenolicus)

Sub-pathway: CoA from (R)-pantothenate
Step 4 of 5: Phosphopantetheine adenylyltransferase, gene coaD (Achl_2243), UniProt B8HAB6, EC 2.7.7.3
  (R)-4'-phosphopantetheine + ATP + H(+) = 3'-dephospho-CoA + diphosphate [RHEA:19801]
  Cofactors: Mg(2+)
  Location: Cytoplasm
  Function: Reversibly transfers an adenylyl group from ATP to 4'-phosphopantetheine, yielding dephospho-CoA (dPCoA) and pyrophosphate.
  Evidence for the pathway: by sequence model

Pathway: coenzyme A biosynthesis (cofactor biosynthesis) in Pseudarthrobacter chlorophenolicus (strain ATCC 700700 / DSM 12829 / CIP 107037 / JCM 12360 / KCTC 9906 / NCIMB 13794 / A6) (Arthrobacter chlorophenolicus).
